Caption: Biosynthetic pathways of ascochlorin and ascofuranone. The red fonts indicate the structural change after each biosynthetic reaction.
Paper: Reconstitution of Polyketide-Derived Meroterpenoid Biosynthetic Pathway in Aspergillus oryzae. Takayoshi Awakawa, et al. J Fungi (Basel). 2021 Jun;7(6):486. PMC8235479, F7
Pathway figure: Reconstitution of Polyketide-Derived Meroterpenoid Biosynthetic Pathway in Aspergillus oryzae
